MNXR192971: 3-hydroxyacyl-CoA dehydrogenase

Reaction: NADH + 4-hydroxy-3-oxobutanoyl-CoA + H(+) = (3S)-3,4-dihydroxybutanoyl-CoA + NAD(+)
Mass and charge balanced.
Compounds:
- NADH (MNXM10; chebi:57945), C21H27N7O14P2, charge -2, SMILES NC(=O)C1=CN([C@@H]2O[C@H](COP(=O)([O-])OP(=O)([O-])OC[C@H]3O[C@@H](N4C=NC5=C4N=CN=C5N)[C@H](O)[C@@H]3O)[C@@H](O)[C@H]2O)C=CC1
- 4-hydroxy-3-oxobutanoyl-CoA (MNXM1132262; metacycM:CPD-22850), C25H36N7O19P3S, charge -4, SMILES CC(C)(COP(=O)([O-])OP(=O)([O-])OC[C@H]1O[C@@H](N2C=NC3=C2N=CN=C3N)[C@H](O)[C@@H]1OP(=O)([O-])[O-])[C@@H](O)C(=O)NCCC(=O)NCCSC(=O)CC(=O)CO
- H(+) (MNXM1; mnx:PROTON), H, charge 1, SMILES [H+]
- (3S)-3,4-dihydroxybutanoyl-CoA (MNXM1132261; metacycM:CPD-22849), C25H38N7O19P3S, charge -4, SMILES CC(C)(COP(=O)([O-])OP(=O)([O-])OC[C@H]1O[C@@H](N2C=NC3=C2N=CN=C3N)[C@H](O)[C@@H]1OP(=O)([O-])[O-])[C@@H](O)C(=O)NCCC(=O)NCCSC(=O)C[C@@H](O)CO
- NAD(+) (MNXM8; chebi:57540), C21H26N7O14P2, charge -1, SMILES NC(=O)C1=CC=C[N+]([C@@H]2O[C@H](COP(=O)([O-])OP(=O)([O-])OC[C@H]3O[C@@H](N4C=NC5=C4N=CN=C5N)[C@H](O)[C@@H]3O)[C@@H](O)[C@H]2O)=C1
EC numbers: 1.1.1.35 (3-hydroxyacyl-CoA dehydrogenase)

The same reaction in each source database:
- MetaCyc RXN-21224: (3S)-3,4-dihydroxybutanoyl-CoA + NAD+ => 4-hydroxy-3-oxobutanoyl-CoA + NADH + H+
